Pathway: betalain biosynthesis
Organism: Amanita muscaria (Fly agaric) (Agaricus muscarius)

Class: Pigment biosynthesis

Member: DOPA 4,5-dioxygenase, gene DODA, UniProt P87064, EC 1.14.99.-
  Location: Cytoplasm
  Function: Extradiol dioxygenase that opens up the cyclic ring of DOPA between carbons 4 and 5 thus producing an unstable seco-DOPA that rearranges non-enzymatically to betalamic acid. Can also catalyze the formation of muscaflavin (a pigment found in the hygrocybe mushrooms family and of some amanita species only) by a 2,3-extradiol cleavage of DOPA.
